Pathway: glycogen biosynthesis
Organism: Yarrowia lipolytica (strain CLIB 122 / E 150) (Yeast) (Candida lipolytica)

Class: Glycan biosynthesis

Member: 1,4-alpha-glucan-branching enzyme, gene GLC3 (YALI0C06798g), UniProt Q6CCT1, EC 2.4.1.18
  Transfers a segment of a (1->4)-alpha-D-glucan chain to a primary hydroxy group in a similar glucan chain.
  Location: Cytoplasm
  Function: Glycogen-branching enzyme participates in the glycogen biosynthetic process along with glycogenin and glycogen synthase. Generates alpha-1,6-glucosidic branches from alpha-1,4-linked glucose chains, to increase solubility of the glycogen polymer.
  Evidence for the pathway: by similarity
